marneral biosynthesis

Source: MetaCyc pathway diagram

Identifier: PWY-6005

Processes:
1. (3S)-2,3-epoxy-2,3-dihydrosqualene => marneral
   catalysed by: marneral synthase
